# hexahydrosiladifenidol
Type: synthetic organic

Targets:
M1 receptor [CHRM1] (antagonist; pKi 7.7; human; PMID 8759038)
M1 receptor [Chrm1] (antagonist; pKi 7.4-7.9; rat; PMID 1325587, 2704370)
M2 receptor [Chrm2] (antagonist; pKi 6.7-6.8; rat; PMID 1325587, 9454790)
M2 receptor [CHRM2] (antagonist; pKi 6.6-6.8; human; PMID 8759038, 2704370, 9454790)
M3 receptor [CHRM3] (antagonist; pKi 7.7-8.0; human; PMID 8759038, 2704370)
M4 receptor [CHRM4] (antagonist; pKi 6.5-7.7; human; PMID 8759038, 2704370)
M4 receptor [Chrm4] (antagonist; pKi 7.7; rat; PMID 1325587)
M5 receptor [CHRM5] (antagonist; pKi 6.8-7.2; human; PMID 8759038, 2704370)
M5 receptor [Chrm5] (antagonist; pKi 7.4; rat; PMID 1325587)